MNXR201537: reaction in the MetaNetX namespace

Reaction: L-leucine (MNXM1106761) [side 1] + S-methylmercury-L-cysteine (MNXM1560901) [side 2] = L-leucine (MNXM1106761) [side 2] + S-methylmercury-L-cysteine (MNXM1560901) [side 1]
Mass and charge balanced. Transport between compartments.

The same reaction in each source database:
- Rhea 71107: S-methylmercury-L-cysteine(in) + L-leucine(out) = S-methylmercury-L-cysteine(out) + L-leucine(in)
